MNXR196729: reaction in the MetaNetX namespace

Reaction: glycyrrhetinate (MNXM1365666) = 11-deoxoglycyrrhetinate (MNXM1372155)
Not balanced or not checked.
Compounds:
- glycyrrhetinate (MNXM1365666; chebi:17573), C30H45O4, charge -1, SMILES CC1(C)[C@@H](O)CC[C@]2(C)[C@H]3C(=O)C=C4[C@@H]5C[C@@](C)(C(=O)[O-])CC[C@]5(C)CC[C@@]4(C)[C@]3(C)CC[C@@H]12
- 11-deoxoglycyrrhetinate (MNXM1372155; metacycM:CPD-14486), C30H48O3, charge 0, SMILES CC1(C)C2CC[C@]3(C)C(CC=C4[C@@H]5C[C@@](C)(C(=O)O)CC[C@]5(C)CC[C@]43C)[C@@]2(C)CC[C@@H]1O

The same reaction in each source database:
- MetaCyc RXN-13496: 11-deoxoglycyrrhetinate => glycyrrhetinate
